A drug group

Class:
* Antibacterial
* DG01576  Amphenicol type antibacterial

Name of this drug group: Thiamphenicol
KEGG drug group DG00516

Members:
* D01407  Thiamphenicol (JAN/USAN/INN)
* D08582  Thiamphenicol glycinate acetylcysteinate
* D08583  Thiamphenicol aminoacetate hydrochloride (JAN)

Comment:
* ATC code: J01BA02
